MNXR163420: reaction in the MetaNetX namespace

Reaction: 2-Methyl-3-n-amyl-pyrrole (MNXM1100880) + 4-Methoxy-2,2'-bipyrrole-5-carboxaldehyde (MNXM147387) + ATP (MNXM3) = H(+) (MNXM1) + ADP (MNXM40333) + Prodigiosin (MNXM814654) + phosphate (MNXM9)
Mass and charge balanced.

The same reaction in each source database:
- KEGG R11662: 4-Methoxy-2,2'-bipyrrole-5-carbaldehyde + 2-Methyl-3-n-amyl-pyrrole + ATP <=> Prodigiosin + ADP + Orthophosphate
